Possible Homo sapiens genes, matched automatically to the figure's text: CDKN1A, MTOR, TP53

Caption: (A) Low doses of doxorubicin are sufficient to trigger TP53-mediated transactivation of the cell cycle-arresting protein CDKN1A. Under conditions in which the MTOR pathway is active, prolonged cell cycle arrest results in irreversible senescence. (B) High doxorubicin concentrations (or nutlin-3a alone or in combination with low doses of doxorubicin) not only drive TP53-mediated CDKN1A transactivation but might also result in the induction of one (or more) senescence-suppressing factors. In this scenario, MTOR activity is suppressed and CDKN1A-mediated cell cycle arrest is reversible (quiescence). By pharmacologically inhibiting MTOR, rapamycin also exerts senescence-suppressing functions.
Paper: TP53 and MTOR crosstalk to regulate cellular senescence. Lorenzo Galluzzi, et al. Aging (Albany NY). 2010 Sep;2(9):535-537. PMC2984599, F1
Pathway figure: TP53 levels determine whether CDKN1A will orchestrate irreversible senescence or quiescence
